Organism: Francisella tularensis subsp. holarctica (strain LVS)

Sub-pathway: glycine from L-threonine
Step 1 of 2: L-threonine 3-dehydrogenase, gene tdh (FTL_1523), UniProt Q2A282, EC 1.1.1.103
  L-threonine + NAD(+) = (2S)-2-amino-3-oxobutanoate + NADH + H(+) [RHEA:13161]
  Cofactors: Zn(2+)
  Location: Cytoplasm
  Function: Catalyzes the NAD(+)-dependent oxidation of L-threonine to 2-amino-3-ketobutyrate.
  Evidence for the pathway: by sequence model

Pathway: L-threonine degradation via oxydo-reductase pathway (amino-acid degradation) in Francisella tularensis subsp. holarctica (strain LVS).
